Curated chemical-gene interactions, Comparative Toxicogenomics Database
Organism: Homo sapiens

The compound results in increased expression of protein:
- GUSB, IL6 (PMID 11238657)

Interactions in context:
- HRH1 protein promotes the reaction [the compound results in increased expression of GUSB protein] (PMID 11238657)
- the compound binds to and results in increased activity of HRH1 protein (PMID 11238657)
- [the compound binds to and results in increased activity of HRH1 protein] which results in increased abundance of Calcium (PMID 11238657)
- HRH1 protein promotes the reaction [the compound results in increased expression of IL6 protein] (PMID 11238657)

Compound: 6-((2-(4-imidazolyl)ethyl)amino)heptanoic acid 4-toluidide (MeSH C081972)
